Organism: Synechococcus sp. (strain CC9902)

Sub-pathway: cob(II)yrinate a,c-diamide from sirohydrochlorin (anaerobic route)
Step 6 of 10: Cobalt-precorrin-5B C(1)-methyltransferase, gene cbiD (Syncc9902_0041), UniProt Q3B0W2, EC 2.1.1.195
  Co-precorrin-5B + S-adenosyl-L-methionine = Co-precorrin-6A + S-adenosyl-L-homocysteine [RHEA:26285]
  Evidence for the pathway: by sequence model

Pathway: adenosylcobalamin biosynthesis (cofactor biosynthesis) in Synechococcus sp. (strain CC9902).
